[Methionine synthase]-methylcob(I)alamin (cpd12873) in ModelSEED biochemistry

formula C70H102CoN17O16PR2, charge 3, mass 0.0; SMILES *NC(=O)[C@H](Cc1c[nH]c[nH+]1)NC(*)=O.[CH3][Co+][N]1/C2=C(/C)C3=[NH+]/C(=C\C4=[NH+]/C(=C(/C)C5=N[C@@](C)(C1[C@H](CC(N)=O)[C@@]2(C)CCC(=O)NC[C@@H](C)OP(=O)([O-])O[C@H]1[C@@H](O)[C@@H](n2cnc6cc(C)c(C)cc62)O[C@@H]1CO)[C@@](C)(CC(N)=O)[C@@H]5CCC(N)=O)[C@@](C)(CC(N)=O)[C@@H]4CCC(N)=O)C(C)(C)[C@@H]3CCC(N)=O

KEGG C06410

Formed in:
- NADPH + S-Adenosyl-L-methionine + [Methionine synthase]-cob(I)alamin <=> NADP + S-Adenosyl-homocysteine + H+ + [Methionine synthase]-methylcob(I)alamin (rxn06872, EC 1.16.1.8)
- NADPH + 2 S-Adenosyl-L-methionine + 2 [Methionine synthase]-cob(I)alamin <=> NADP + 2 S-Adenosyl-homocysteine + H+ + 2 [Methionine synthase]-methylcob(I)alamin (rxn13985, EC 1.16.1.8)